# GBF1 (golgi brefeldin A resistant guanine nucleotide exchange factor 1)

Organism: Homo sapiens
Source: PhosphoSitePlus regulatory sites

Modified sites with a known effect (9):
- S233 phosphorylation: KWKKQKRsPRPPRHM | process: cell cycle regulation | PMID 37604968
- S292 phosphorylation: VVSPSTDsGLEFSSQ | function: protein degradation; molecular association, regulation; ubiquitination; intracellular localization | process: cell cycle regulation; cytoskeletal reorganization | protein binding: BTRC (induced) | PMID 29898406
- S297 phosphorylation: TDSGLEFsSQTTSKE | function: protein degradation; molecular association, regulation; ubiquitination; intracellular localization | process: cell cycle regulation; cytoskeletal reorganization | protein binding: BTRC (induced) | PMID 29898406
- S372 phosphorylation: ADHSDSAsVHDMDYV | process: cell cycle regulation | PMID 37604968
- Y378 phosphorylation: ASVHDMDyVNPRGVR | function: intracellular localization | process: cell cycle regulation | PMID 37604968
- Y516 phosphorylation: VENPKMPyEMKEMAL | domain Sec7_N | function: intracellular localization | process: cell cycle regulation | PMID 37604968
- Y877 phosphorylation: QDILEDMyHAIKNEE | domain Sec7 | function: molecular association, regulation; intracellular localization; protein conformation | protein binding: ARF1 (induced) | note: induces GALNT relocation | PMID 34870592
- Y899 phosphorylation: TGLVRENyVWNVLLH | function: molecular association, regulation; intracellular localization; protein conformation | protein binding: ARF1 (induced) | note: induces GALNT relocation | PMID 34870592
- T1338 phosphorylation: GKIHRSAtDADVVNS | function: intracellular localization | process: cell cycle regulation | note: attenuates membrane association; required for mitosis | PMID 23418352

Protein type: GEF; GEF, ARF
UniProt: Q92538
